Mushayabasa2011- Modeling gonirrhea and HIV co-interaction (BioModels MODEL1812040004)

A mathematical model was designed to explore the co-interaction of gonorrhea and HIV in the presence of antiretroviral therapy and gonorrhea treatment. Qualitative and comprehensive mathematical techniques have been used to analyse the model.
Publication: Modeling gonorrhea and HIV co-interaction. | Mushayabasa S, Tchuenche JM, Bhunu CP, Ngarakana-Gwasira E | Bio Systems , 1/ 2011 , Volume 103 , Issue 1 , pages: 27-37 , PubMed ID: 20869424 | Department of Applied Mathematics, Modelling Biomedical Systems Research Group, National University of Science and Technology, Ascot, Bulawayo, Zimbabwe. [e-mail removed] | A mathematical model was designed to explore the co-interaction of gonorrhea and HIV in the presence of antiretroviral therapy and gonorrhea treatment. Qualitative and comprehensive mathematical techniques have been used to analyse the model. The gonorrhea-only and HIV-only sub-models are first considered. Analytic expressions for the threshold parameter in each sub-model and the co-interaction model are derived. Global dynamics of this co-interaction shows that whenever the threshold parameter for the respective sub-models and co-interaction model is less than unity, the epidemics dies out, while the reverse results in persistence of the epidemics in the community. The impact of gonorrhea and its treatment on HIV dynamics is also investigated. Numerical simulations using a set of reasonable parameter values show that the two epidemics co-exists whenever their reproduction numbers exceed unity (with no competitive exclusion). Further, simulations of the full HIV-gonorrhea model also suggests that an increase in the number of individuals infected with gonorrhea (either singly or dually with HIV) in the presence of treatment results in a decrease in gonorrhea-only cases, dual-infection cases but increases the number of HIV-only cases.

Format: SBML (L2V4)

Annotations: hasProperty (1 statement); Mathematical Modelling Ontology Ordinary differential equation model